Reaction: UDP + Core3 = UDP-N-acetyl-alpha-D-glucosamine + N-Acetyl-alpha-D-galactosaminyl-polypeptide
Not balanced or not checked.

The same reaction in each source database:
- BiGG: H+ + Core3 g + UDP C9H11N2O12P2 = Tn antigen g + UDP-N-acetyl-D-glucosamine

Names: Core 3 beta-GlcNAc-transferase, Golgi apparatus; acetylgalactosaminyl-O-glycosyl-glycoprotein beta-1,3-N-acetylglucosaminyltransferase
EC numbers: 2.4.1.147 (acetylgalactosaminyl-O-glycosyl-glycoprotein beta-1,3-N-acetylglucosaminyltransferase)
Source identifiers: BiGG CORE3GTg
MetaNetX MNXR153248
